Pathway figure: Perspective on Nrf2 Signaling Pathway for Neuroinflammation: A Potential Therapeutic Target in Alzheimer's and Parkinson's Diseases
Paper: A Perspective on Nrf2 Signaling Pathway for Neuroinflammation: A Potential Therapeutic Target in Alzheimer's and Parkinson's Diseases. Sarmistha Saha, et al. Front Cell Neurosci. 2021;15:787258. PMC8813964, F3

Caption: Schematic representation of the role of Nrf2 in PD. An upregulation in the dopamine release could result into the oxidative stress, increased ROS production and neuroinflammation. However, when astrocytes and microglia produces Nrf2, it activates the antioxidant and anti-inflammatory gene expressions.
